Pathway figure: Peroxiredoxins wear many hats: Factors that fashion their peroxide sensing personalities
Paper: Peroxiredoxins wear many hats: Factors that fashion their peroxide sensing personalities. Jesalyn Bolduc, et al. Redox Biol. 2021 Jun;42:101959. PMC8113037, F1

Caption: Mechanism of the redox cycle and the redox-relay of typical 2-Cys Prdxs (shown family members are the cytosolic human Prdx1 and Prdx2). Prdx scavenges H2O2through the formation of a sulfenic acid (Cys-SOH) on the peroxidatic cysteine (CysP) with the subsequent formation of a disulfide bond between CysPand the resolving cysteine (CysR) []. Prdx is recycled via the thioredoxin pathway (Trx-TrxR-NADPH) []. Via a redox-relay, oxidative equivalents can be transferred to a binding partner in a process that, depending on the partner, may involve an additional scaffold protein.
